4-(N-nitroso-N-methylamino)butyric acid
Homo sapiens, Comparative Toxicogenomics Database, MeSH C044779

Interactions in context:
- CYP2A6 protein results in increased metabolism of 4-(N-nitroso-N-methylamino)butyric acid (PMID 35882637)
- [CYP2A6 protein results in increased metabolism of 4-(N-nitroso-N-methylamino)butyric acid] which results in increased expression of H2AX protein (PMID 35882637)

Effects on cell and tissue processes:
- [CYP2A6 protein results in increased metabolism of 4-(N-nitroso-N-methylamino)butyric acid] which results in increased DNA catabolic process, endonucleolytic, in Precursor Cells, B-Lymphoid, Cell Line, Transformed (PMID 35882637)
- [[CYP2A6 protein results in increased metabolism of 4-(N-nitroso-N-methylamino)butyric acid] which results in increased DNA catabolic process, endonucleolytic] which results in increased expression of H2AX protein, in Precursor Cells, B-Lymphoid, Cell Line, Transformed (PMID 35882637)
- [[CYP2A6 protein results in increased metabolism of 4-(N-nitroso-N-methylamino)butyric acid] which affects mitotic cell cycle process] which results in increased G2/M transition of mitotic cell cycle, in Precursor Cells, B-Lymphoid, Cell Line, Transformed (PMID 35882637)
- [CYP2A6 protein results in increased metabolism of 4-(N-nitroso-N-methylamino)butyric acid] which results in increased micronucleus organization, in Precursor Cells, B-Lymphoid, Cell Line, Transformed, Cell Nucleus (PMID 35882637)
- [CYP2A6 protein results in increased metabolism of 4-(N-nitroso-N-methylamino)butyric acid] which affects mitotic cell cycle process, in Precursor Cells, B-Lymphoid, Cell Line, Transformed (PMID 35882637)
- [[CYP2A6 protein results in increased metabolism of 4-(N-nitroso-N-methylamino)butyric acid] which affects mitotic cell cycle process] which results in decreased mitotic S phase, in Precursor Cells, B-Lymphoid, Cell Line, Transformed (PMID 35882637)
